Reaction catalysed:
- (2R,3S)-2,4',7-trihydroxyisoflavanone + S-adenosyl-L-methionine = (2R,3S)-2,7-dihydroxy-4'-methoxyisoflavanone + S-adenosyl-L-homocysteine + H(+)
Rhea reactions: (2R,3S)-2,4',7-trihydroxyisoflavanone + S-adenosyl-L-methionine = (2R,3S)-2,7-dihydroxy-4'-methoxyisoflavanone + S-adenosyl-L-homocysteine + H(+) (RHEA:31371)

Swiss-Prot proteins (3 in 3 organisms):
- Glycyrrhiza echinata (Licorice): HI4'OMT (Q84KK6)
- Lotus japonicus (Lotus corniculatus var. japonicus): HI4'OMT (Q84KK4)
- Medicago truncatula (Barrel medic) (Medicago tribuloides): HI4'OMT (Q29U70)

This is EC 2.1.1.212, 2,7,4'-trihydroxyisoflavanone 4'-O-methyltransferase.
Class: Transferases (EC 2.-.-.-) > Transferring one-carbon groups (EC 2.1.-.-) > Methyltransferases (EC 2.1.1.-)
Comments:
- Specifically methylates 2,4',7-trihydroxyisoflavanone on the 4'-position.
- No activity with isoflavones.
- The enzyme is involved in formononetin biosynthesis in legumes.
- The protein from pea (Pisum sativum) also methylates (+)-6a-hydroxymaackiain at the 3-position (cf. EC 2.1.1.270).
